L-valine biosynthesis in Pseudomonas fluorescens (strain SBW25)

Class: Amino-acid biosynthesis

Sub-pathway: L-valine from pyruvate
Step 2 of 4: Ketol-acid reductoisomerase (NADP(+)), gene ilvC (PFLU_5218), UniProt C3K225, EC 1.1.1.86
  (2R)-2,3-dihydroxy-3-methylbutanoate + NADP(+) = (2S)-2-acetolactate + NADPH + H(+) [RHEA:22068]
  (2R,3R)-2,3-dihydroxy-3-methylpentanoate + NADP(+) = (S)-2-ethyl-2-hydroxy-3-oxobutanoate + NADPH + H(+) [RHEA:13493]
  Cofactors: Mg(2+)
  Function: Involved in the biosynthesis of branched-chain amino acids (BCAA). Catalyzes an alkyl-migration followed by a ketol-acid reduction of (S)-2-acetolactate (S2AL) to yield (R)-2,3-dihydroxy-isovalerate. In the isomerase reaction, S2AL is rearranged via a Mg-dependent methyl migration to produce 3-hydroxy-3-methyl-2-ketobutyrate (HMKB). In the reductase reaction, this 2-ketoacid undergoes a metal-dependent reduction by NADPH to yield (R)-2,3-dihydroxy-isovalerate.
  Evidence for the pathway: by sequence model
Step 3 of 4: Dihydroxy-acid dehydratase, gene ilvD (PFLU_5797), UniProt C3K3P0, EC 4.2.1.9
  (2R)-2,3-dihydroxy-3-methylbutanoate => 3-methyl-2-oxobutanoate + H2O [RHEA:24809]
  (2R,3R)-2,3-dihydroxy-3-methylpentanoate => (S)-3-methyl-2-oxopentanoate + H2O [RHEA:27694]
  Cofactors: [2Fe-2S] cluster, Mg(2+)
  Function: Functions in the biosynthesis of branched-chain amino acids. Catalyzes the dehydration of (2R,3R)-2,3-dihydroxy-3-methylpentanoate (2,3-dihydroxy-3-methylvalerate) into 2-oxo-3-methylpentanoate (2-oxo-3-methylvalerate) and of (2R)-2,3-dihydroxy-3-methylbutanoate (2,3-dihydroxyisovalerate) into 2-oxo-3-methylbutanoate (2-oxoisovalerate), the penultimate precursor to L-isoleucine and L-valine, respectively.
  Evidence for the pathway: by sequence model
